VHLL
Organism: Homo sapiens
Identifier: Q6RSH7
Protein name: von Hippel-Lindau-like protein

Regulation collected from pathway and interaction resources:
Signalling regulators without a cited paper, each activates VHLL: ARNT [Wang]
Binding partners, no direction known: DAZAP2 [HuRI, IntAct; PMID 25416956, 32296183]

Intercellular roles and location: intracellular